Reaction: formaldehyde + CO2 + succinate + dAMP = 2-oxoglutarate + O2 + 1-methyl-dAMP
Mass and charge balanced.

The same reaction in each source database:
- MetaCyc: 1-methyl-dAMP + 2-oxoglutarate + dioxygen => dAMP + formaldehyde + succinate + CO2
- ModelSEED: O2 + 2-Oxoglutarate + 1-methyl-dAMP = CO2 + Succinate + Formaldehyde + dAMP

Names: DNA oxidative demethylase
EC numbers: 1.14.11.33 (DNA oxidative demethylase)
Source identifiers: MetaCyc RXN-18739, ModelSEED rxn46090
MetaNetX MNXR186682
